# ERCC4
Type: protein
Organism: Homo sapiens
Identifier: Q92889
Protein name: DNA repair endonuclease XPF

Curated causal relations that act on it:
SPTAN1 (Spectrin alpha chain, non-erythrocytic 1) up-regulates the activity of ERCC4 (indirect).
  Evidence (PMID 19102630): We have shown that in the nucleus alphaRIISp is involved in repair of DNA interstrand cross-links (13,14). It binds to purified DNA containing an interstrand crosslink; it colocalizes with the cross-link repair protein, XPF, in damage-induced nuclear foci after treatment of cells with a DNA interstrand cross-linking agent, and it is needed for the production of incisions by XPF at the site of an interstrand cross-link

SLX4 (Structure-specific endonuclease subunit SLX4) up-regulates ERCC4 by binding; target in ERCC4/ERCC1.
  Evidence (PMID 24726326; Homo sapiens): Slx4 is a tumor suppressor that stimulates the activity of the nuclease xpf-ercc1 in dna crosslink repair.